MNXR120096: reaction in the MetaNetX namespace

Reaction: all-trans-beta-carotene + 2 plastoquinone-9 + H2O = echinenone + 2 plastoquinol-9
Mass and charge balanced.
EC numbers: 1.5.3

The same reaction in each source database:
- MetaCyc RXN-16449: beta-carotene + 2 a plastoquinone + H2O => echinenone + 2 a plastoquinol
- ModelSEED rxn44810: H2O + beta-Carotene + 2 Plastoquinone A = Echinenone + 2 Plastoquinol-9
